L-histidine biosynthesis in Maudiozyma humilis (Sour dough yeast) (Kazachstania humilis)

Class: Amino-acid biosynthesis

Sub-pathway: L-histidine from 5-phospho-alpha-D-ribose 1-diphosphate
Step 6 of 9: Imidazoleglycerol-phosphate dehydratase, gene HIS3, UniProt H9C4A4, EC 4.2.1.19
  D-erythro-1-(imidazol-4-yl)glycerol 3-phosphate = 3-(imidazol-4-yl)-2-oxopropyl phosphate + H2O [RHEA:11040]
